Purine nucleotide biosynthesis in Yersinia pestis bv. Antiqua (strain Antiqua)

Class: Purine metabolism

Regulator: HTH-type transcriptional repressor PurR, gene purR (YPA_1732), UniProt Q1C774
  Function: Is the main repressor of the genes involved in the de novo synthesis of purine nucleotides, regulating purB, purC, purEK, purF, purHD, purL, purMN and guaBA expression. PurR is allosterically activated to bind its cognate DNA by binding the purine corepressors, hypoxanthine or guanine, thereby effecting transcription repression.
